Protein histidyl modification to diphthamide (Mouse)
Organism: Mus musculus
Type: Gene Ontology causal activity model

Steps, upstream to downstream:
1. electron transfer activity, enabled by Dph3 [sequence orthology: PMID 24422557]
   occurs in: perinuclear region of cytoplasm (part of cytosol) [PMID 31566424]
   part of: protein histidyl modification to diphthamide [PMID 16648478, PMID 24422557]
   directly positively regulates (+) step 3 (2-(3-amino-3-carboxypropyl)histidine synthase complex 2-(3-amino-3-carboxypropyl)histidine synthase activity) [sequence orthology: PMID 24422557]

2. activity of Dnajc24 [mutant phenotype: PMID 18765564]
   occurs in: actin cytoskeleton [PMID 18765564]
   part of: protein histidyl modification to diphthamide [PMID 18765564]
   directly positively regulates (+) step 3 (2-(3-amino-3-carboxypropyl)histidine synthase complex 2-(3-amino-3-carboxypropyl)histidine synthase activity)

3. 2-(3-amino-3-carboxypropyl)histidine synthase activity, enabled by 2-(3-amino-3-carboxypropyl)histidine synthase complex (made of Dph1, Dph2) [direct assay: PMID 15485916]
   S-adenosyl-L-methionine zwitterion + histidine residue (part of Eef2) => 5'-S-methyl-5'-thioadenosine + 2-(3-amino-3-carboxypropyl)-L-histidine zwitterion residue (part of Eef2)
   occurs in: perinuclear region of cytoplasm (part of cytosol) [PMID 18765564, PMID 31566424]
   part of: protein histidyl modification to diphthamide [PMID 15485916]

4. diphthine synthase activity, enabled by Dph5 [direct assay: PMID 15485916]
   S-adenosyl-L-methionine zwitterion + 2-(3-amino-3-carboxypropyl)-L-histidine zwitterion residue (part of Eef2) => S-adenosyl-L-homocysteine zwitterion + diphthine methyl ester residue (part of Eef2)
   occurs in: cytosol [PMID 3346227]
   part of: protein histidyl modification to diphthamide [PMID 15485916]

5. protein methylesterase activity, enabled by Dph7 [sequence orthology: PMID 23486472]
   diphthine methyl ester residue (part of Eef2) => diphthine residue (part of Eef2)
   occurs in: cytosol
   part of: protein histidyl modification to diphthamide [PMID 19965467]

6. diphthine-ammonia ligase activity, enabled by Dph6 [sequence orthology: PMID 23169644]
   ammonium + ATP(4-) + diphthine residue (part of Eef2) => diphosphate(3-) + adenosine 5'-monophosphate(2-) + diphthamide residue (part of Eef2)
   occurs in: cytosol
   part of: protein histidyl modification to diphthamide [PMID 23169644]
Other statements:
- protein-containing complex (made of 2-(3-amino-3-carboxypropyl)histidine synthase complex (made of Dph1, Dph2), Dph3) [direct assay, sequence orthology: PMID 15485916, PMID 24422557]

Gene products: Dnajc24, Dph1, Dph2, Dph3, Dph5, Dph6, Dph7, Eef2